Pathway figure: Complement pathway activation in Alzheimer’s disease (AD)
Paper: The Immuno-Glial Connectome in Alzheimer’s Disease: Integrating Central and Peripheral Inflammatory Networks. Prarthana Kalerammana Gopalakrishna, et al. Cell Mol Neurobiol. 2026 Dec;46(NA). PMC12891327, F3

Caption: Schematic representation of complement pathway activation in Alzheimer’s disease (AD). The three complement activation routes, classical (C1q binding to Aβ, tau, or antibody complexes), lectin (Mannose-Binding Lectin [MBL] and its associated MBL-associated serine proteases [MASPs]), and alternative (amplification loop), converge at C3 activation, generating C3a/C5a inflammatory mediators and forming the membrane attack complex (MAC). Excessive activation induces aberrant C1q/C3b-mediated synaptic pruning, microglial and astrocytic activation, and neuronal lysis. Age-related BBB breakdown permits peripheral complement infiltration, while failure of regulatory checkpoints leads to persistent complement-driven neuroinflammation and neurodegeneration in AD
